Organism: Arabidopsis thaliana
Source: PlantGSEA

Genes (9):
FT1, FUT10, FUT2, FUT3, FUT4, FUT5, FUT6, FUT8, FUT9

Set: GLYCOSYLTRANSFERASE_GENE_FAMILIES_GLYCOSYLTRANSFERASE_FAMILY-_37
Glycosyltransferase Gene Families ,Glycosyltransferase Family- 37
Collection: other
